KRT77 (Homo sapiens): relations recorded in Comparative Toxicogenomics Database

KRT77 is affected by (-)-epigallocatechin 3-gallate [PMID 31195006]; 2,3,7,8-tetrachlorodibenzodioxine [PMID 23152189]; Arsenic [PMID 32525701]; aflatoxin B1 [PMID 22100608]; benzo[a]pyrene [PMID 27901495]; butanal [PMID 26079696]; nickel atom [PMID 24768652, 25583101]; pentanal [PMID 26079696]; sodium arsenite [PMID 34032870]; triclosan [PMID 30510588].